One subsystem of Smallbone2013 - Yeast metabolic model with modular rate law, merged with Pritchard 2002 (BioModels BIOMD0000000473), a genome-scale metabolic model of Saccharomyces cerevisiae S288C: 2 reactions.
The model assigns no subsystems; reactions are grouped by the KEGG pathway of their KEGG reaction, so a group may be only a fragment of its pathway.

1. hexokinase (D-glucose:ATP)
   ATP + D-glucose ⇌ ADP + D-glucose 6-phosphate  (cell)

2. phosphoglucomutase
   D-glucose 6-phosphate ⇌ D-glucose 1-phosphate  (cell)

Subsystem: Streptomycin biosynthesis